RB1CC1: innate immunity interactions
Curated in InnateDB. Organism: Homo sapiens.

Complex of 10 interactors (physical association). anti tag coimmunoprecipitation, epithelial cell, embryonic kidney cell line, PMID 21903422
Complex of 3 interactors (physical association). coimmunoprecipitation, kidney cell line, PMID 16043512
Complex of 3 interactors (physical association). coimmunoprecipitation, kidney cell line, PMID 19211835
Complex of 3 interactors (physical association). pull down, PMID 19225151
Complex of 4 interactors (physical association). coimmunoprecipitation, epithelial cell, embryonic kidney cell line, PMID 19597335
Ipo13 interacts with RB1CC1 (physical association). two hybrid, PMID 27993670
Phosphorylation of RB1CC1 by Ulk1 (phosphorylation reaction; Ulk1 as enzyme, RB1CC1 as enzyme target). in-gel kinase assay, PMID 19258318
RB1CC1 interacts with ATG13 (physical association). anti tag coimmunoprecipitation, epithelial cell, embryonic kidney cell line, PMID 19225151; affinity chromatography technology, PMID 20562859
RB1CC1 interacts with Atg13 (physical association). anti tag coimmunoprecipitation, PMID 19258318
RB1CC1 interacts with PTK2 (physical association). coimmunoprecipitation, epithelial cell, breast adenocarcinoma cell line, PMID 12221124; affinity chromatography technology, PMID 10769033
RB1CC1 interacts with RB1 (transcriptional regulation; RB1 dna). chromatin immunoprecipitation assay, epithelial cell, cervical cancer cell line, PMID 19437535
RB1CC1 interacts with TP53 (physical association). anti tag coimmunoprecipitation, epithelial cell, embryonic kidney cell line, PMID 16061648; coimmunoprecipitation, epithelial cell, osteosarcoma cell line, PMID 16061648; affinity chromatography technology, PMID 20614030
RB1CC1 interacts with TSC1 (physical association). two hybrid, PMID 16043512; anti tag coimmunoprecipitation, kidney cell line, PMID 16043512; pull down, PMID 16043512
RB1CC1 interacts with ULK1 (physical association). anti tag coimmunoprecipitation, epithelial cell, embryonic kidney cell line, PMID 19225151; anti tag coimmunoprecipitation, epithelial cell, embryonic kidney cell line, PMID 20562859; affinity chromatography technology, PMID 20562859; anti bait coimmunoprecipitation, PMID 23524951
RB1CC1 interacts with ULK2 (physical association). anti tag coimmunoprecipitation, epithelial cell, embryonic kidney cell line, PMID 19225151; affinity chromatography technology, PMID 20562859
RB1CC1 interacts with Ulk1 (physical association). coimmunoprecipitation, PMID 19258318; anti tag coimmunoprecipitation, epithelial cell, embryonic kidney cell line, PMID 18443221
RB1CC1 interacts with Ulk2 (physical association). anti tag coimmunoprecipitation, epithelial cell, embryonic kidney cell line, PMID 18443221
RB1CC1 physically interacts with ATG13 (physical interaction). pull down, PMID 19225151
RB1CC1 physically interacts with TP53 (physical interaction). pull down, PMID 16061648